Organism: Erwinia tasmaniensis (strain DSM 17950 / CFBP 7177 / CIP 109463 / NCPPB 4357 / Et1/99)

Sub-pathway: ppGpp from GTP
Step 2 of 2: Guanosine-5'-triphosphate,3'-diphosphate pyrophosphatase, gene gppA (ETA_01930), UniProt B2VG72, EC 3.6.1.40
  guanosine 3'-diphosphate 5'-triphosphate + H2O = guanosine 3',5'-bis(diphosphate) + phosphate + H(+) [RHEA:13073]
  Evidence for the pathway: by sequence model

Pathway: ppGpp biosynthesis (purine metabolism) in Erwinia tasmaniensis (strain DSM 17950 / CFBP 7177 / CIP 109463 / NCPPB 4357 / Et1/99).
